MNXR164859: reaction in the MetaNetX namespace

Reaction: acetyl-[PedN acyl-carrier protein] (MNXM1089657) + CO2 (MNXM13) = malonyl[PedN acyl-carrier protein] (MNXM1089784) + H(+) (MNXM1)
Mass and charge balanced.
Compounds:
- acetyl-[PedN acyl-carrier protein] (MNXM1089657; metacycM:Acetyl-PedN-ACP), C16H27N3O9PS*2, charge -1, SMILES [*]N[C@@H](COP(=O)([O-])OCC(C)(C)[C@@H](O)C(=O)NCCC(=O)NCCSC(C)=O)C([*])=O
- CO2 (MNXM13; chebi:16526), CO2, charge 0, SMILES O=C=O
- malonyl[PedN acyl-carrier protein] (MNXM1089784; metacycM:Malonyl-PedN-ACP), C17H26N3O11PS*2, charge -2, SMILES [*]N[C@@H](COP(=O)([O-])OCC(C)(C)[C@@H](O)C(=O)NCCC(=O)NCCSC(=O)CC(=O)[O-])C([*])=O
- H(+) (MNXM1; mnx:PROTON), H, charge 1, SMILES [H+]
EC numbers: 4.1.1.aj

The same reaction in each source database:
- MetaCyc RXN-20499: malonyl[PedN acyl-carrier protein] + H+ => acetyl-[PedN acyl-carrier protein] + CO2
